A compound

Properties:
Formula: C14H13N8O4S3. Na
Exact mass: 476.0120
Mol weight: 476.50

This compound is Cefazolin sodium.
KEGG compound C08098
Also called: Cefazolin sodium salt

Comment:
Same as: D00905

Cross-references:
CAS: 27164-46-1
PubChem: 10298
